# 3-Hydroxypropane-1-sulfonate
KEGG compound C23079
Also called: 3-Hydroxypropane-1-sulfonic acid

[Reactions]
3-Oxopropane-1-sulfonate + NADH + H+ <=> 3-Hydroxypropane-1-sulfonate + NAD+ (R13571, EC 1.1.1.-)

[Pathways]
Sulfoquinovose metabolism (map00566)
